Pathway: D-alanine biosynthesis
Organism: Shewanella sp. (strain ANA-3)

Class: Amino-acid biosynthesis

Sub-pathway: D-alanine from L-alanine
Step 1 of 1: Alanine racemase, gene alr (Shewana3_0714), UniProt A0KT33, EC 5.1.1.1
  L-alanine = D-alanine [RHEA:20249]
  Cofactors: pyridoxal 5'-phosphate
  Function: Catalyzes the interconversion of L-alanine and D-alanine. May also act on other amino acids.
  Evidence for the pathway: by sequence model
